MetaCyc pathway: sulfide oxidation IV (metazoa)

6 reactions in ModelSEED biochemistry, ordered through shared intermediates.

1. rxn40668 | unnamed reaction | GSH + H2S2O3 => Sulfite + S-Sulfanylglutathione
2. rxn00383 | Sulfite:oxygen oxidoreductase | H2O + O2 + Sulfite => H2O2 + Sulfate + H+ | EC 1.8.3.1
3. rxn41556 | unnamed reaction | GSH + H+ + H2S + ETR-Quinones <=> S-Sulfanylglutathione + ETR-Quinols | EC 1.8.5.8
4. rxn14050 | S-sulfanylglutathione:oxygen oxidoreductase | H2O + O2 + S-Sulfanylglutathione => GSH + H+ + Sulfite | EC 1.13.11.18
5. rxn41399 | S-sulfanylglutathione:oxygen oxidoreductase | O2 + S-Sulfanylglutathione => H+ + GSSO2-
6. rxn41401 | unnamed reaction | H2O + GSSO2- => GSH + Sulfite

Classes: Sulfide Oxidation; Sulfur Compound Metabolism; Inorganic Nutrient Metabolism; Degradation/Utilization/Assimilation

Contains: sulfite oxidation IV; sulfur oxidation I (aerobic)